DNF1 (SGD:S000000968)
GO-CAM causal activity model. Organism: Saccharomyces cerevisiae S288C.

Annotated activities:
- DNF1 acts in phospholipid translocation [genetic interaction: PMID 17015438]
- DNF1 acts in establishment or maintenance of cell polarity [genetic interaction: PMID 15461661]
- DNF1 acts in intracellular protein transport [genetic interaction: PMID 12221123]
- DNF1 acts in endocytosis [genetic interaction: PMID 12631737]
- DNF1 has phosphatidylcholine flippase activity [mutant phenotype: PMID 27432949]
- DNF1 has phosphatidylethanolamine flippase activity [genetic interaction: PMID 17015438]
Other statements:
- DNF1 (located in cell periphery) [high throughput direct assay: PMID 26928762]
- DNF1 (located in cellular bud neck) [high throughput direct assay: PMID 26928762]
- DNF1 (located in endoplasmic reticulum) [high throughput direct assay: PMID 26928762]
- DNF1 (located in mating projection tip membrane) [direct assay: PMID 25378585]
- DNF1 (located in mitochondrion) [high throughput direct assay: PMID 16823961]
- DNF1 (located in plasma membrane) [direct assay: PMID 12631737]
- DNF1 (part of phospholipid-translocating ATPase complex) [physical interaction: PMID 15090616]